Organism: Oceanobacillus iheyensis (strain DSM 14371 / CIP 107618 / JCM 11309 / KCTC 3954 / HTE831)

Member: Glycerol-3-phosphate dehydrogenase [NAD(P)+], gene gpsA (OB1796), UniProt Q8EQA9, EC 1.1.1.94
  dihydroxyacetone phosphate + NADH + H(+) => sn-glycerol 3-phosphate + NAD(+) [RHEA:11092]
  dihydroxyacetone phosphate + NADPH + H(+) => sn-glycerol 3-phosphate + NADP(+) [RHEA:11096]
  Location: Cytoplasm
  Function: Catalyzes the reduction of the glycolytic intermediate dihydroxyacetone phosphate (DHAP) to sn-glycerol 3-phosphate (G3P), the key precursor for phospholipid synthesis.
  Evidence for the pathway: by sequence model
Member: Heptaprenylglyceryl phosphate synthase, gene pcrB (OB0758), UniProt Q8ES84, EC 2.5.1.n9
  sn-glycerol 1-phosphate + all-trans-heptaprenyl diphosphate = 3-heptaprenyl-sn-glycero-1-phosphate + diphosphate [RHEA:33495]
  Cofactors: Mg(2+)
  Evidence for the pathway: by sequence model

Pathway: glycerophospholipid metabolism (membrane lipid metabolism) in Oceanobacillus iheyensis (strain DSM 14371 / CIP 107618 / JCM 11309 / KCTC 3954 / HTE831).
